Caption: IPA-predicted activation and inhibition of the enriched regulation of epithelial mesenchymal transition by the growth factors pathway based on 4SC-202-induced consensus DEGs. The pathway is built in Ingenuity Pathway Analysis (IPA) and illustrates the known molecular relationships. The molecules are the nodes, and the edges represent biological relationships between these nodes supported by at least one reference from literature, a textbook, or canonical information in the Ingenuity Knowledge Base. 4SC-202-induced consensus differentially expressed genes (DEGs) driving the predicted changes are filled red (overexpressed) or green (underexpressed) with intensity based on the log fold change from Workflow 1. Molecular Activity Predictor (MAP)-based activations are shown in orange and inhibitions in blue. Molecules with no color have no predicted activity or significant differential expression. HDAC1, HDAC2, HDAC3, HDAC8, and KDM1A were added to the network, and their known interactions based on the Ingenuity Knowledge Base are indicated by arrows. Shapes of nodes represent the functional class of the gene product. A more detailed legend for node shapes and relationships can be found at https://qiagen.secure.force.com/KnowledgeBase/articles/BasicTechnicalQA/Legend, accessed on 23 March 2022.
Paper: Reduction of Metastasis via Epigenetic Modulation in a Murine Model of Metastatic Triple Negative Breast Cancer (TNBC). Jessica L. S. Zylla, et al. Cancers (Basel). 2022 Apr;14(7):1753. PMC8996906, F8
Pathway figure: Reduction of Metastasis via Epigenetic Modulation in a Murine Model of Metastatic Triple Negative Breast Cancer (TNBC)
